Automatic matches of the figure's words to Homo sapiens gene names (unchecked): FGFR3, EGFR, PRMT5, KRAS, PTEN, MTOR

Caption: Protein network map and tabular model are shown, which illustrate that the following ERK1/2 and PI3K pathway proteins, EGFR, FGFR3, KRAS, RAF, MEK, ERK, AKT, mTOR, and PTEN, both positively correlate with (R-Value > 0.61, p-Value < 0.01) and interact with (interaction score > 0.150) PRMT5
Paper: A Further Case for Targeting PRMT5 and the ERK1/2 and PI3K Pathways in CRC. Mark Spivak, et al. Int J Mol Sci. 2025 Nov;26(21). PMC12609650, F3
Pathway figure: Protein network map and tabular model are shown, which illustrate that the following ERK1/2 and PI3K pathway proteins, EGFR, FGFR3, KRAS, RAF, MEK, ERK, AKT, mTOR, and PTEN, both positively correlate with (R-Value > 0
